Level of organisation: Organ
Organ: brain
Component: process synaptic signaling (GO:0099536), action decreased
Upstream events: Decrease of synaptogenesis; Increase, Cell injury/death; Increase, Mitochondrial dysfunction; Desensitization, Nicotinic acetylcholine receptor; Increased Cholinergic Signaling; Synaptic dysfunction; Neuroinflammation; Increase, Oxidative Stress; Aberrant, synaptic formation and plasticity; Impaired axonal insulation
Downstream events: Impairment, Learning and memory; Cognitive function, decreased; Memory Loss; Neurological disorder; autism-like behavior; Altered, white brain matter; human amyotrophic lateral sclerosis (ALS)
Taxa (evidence): humans (high), rat (high), mice (high), cat (high)
Life stages: During brain development (high)
Sex: Mixed (high)

Name: Decrease of neuronal network function
Key event 386, AOP-Wiki

Part of:
- Chronic binding of antagonist to N-methyl-D-aspartate receptors (NMDARs) during brain development induces impairment of learning and memory abilities (AOP 13, as key event)
- Binding of electrophilic chemicals to SH(thiol)-group of proteins and /or to seleno-proteins involved in protection against oxidative stress during brain development leads to impairment of learning and memory (AOP 17, as key event)
- Inhibition of Na+/I- symporter (NIS) leads to learning and memory impairment (AOP 54, as key event)
- Nicotinic acetylcholine receptor activation contributes to abnormal role change within the worker bee caste leading to colony death failure 1 (AOP 78, as key event)
- Nicotinic acetylcholine receptor activation contributes to abnormal roll change within the worker bee caste leading to colony loss/failure 2 (AOP 90, as key event)
- Organo-Phosphate Chemicals induced inhibition of AChE  leading to impaired cognitive function (AOP 405, as key event)
- A cholesterol/glucose dysmetabolism initiated Tau-driven AOP toward memory loss (AO) in sporadic Alzheimer's Disease with plausible MIE's plug-ins for environmental neurotoxicants (AOP 429, as key event)
- Binding of chemicals to ionotropic glutamate receptors leads to impairment of learning and memory via loss of drebrin from dendritic spines of neurons (AOP 475, as key event)
- Excessive iron accumulation leading to neurological disorders (AOP 501, as key event)
- Estrogen antagonism leading to increased risk of autism-like behavior (AOP 522, as key event)
- Retinoic acid receptor antagonism during neurodevelopment leading to impaired learning and memory (AOP 533, as key event)
- Decreased thyroid hormone levels in the brain regulated via transport, metabolism and TR activation leading to decreased cognition and motor function (AOP 610, as key event)
- Increase in reactive oxygen species (ROS) leading to human amyotrophic lateral sclerosis (ALS) (AOP 636, as key event)

How it works:
Biological state: There are striking differences in neuronal network formation and function among the developing and mature brain. The developing brain shows a slow maturation and a transient passage from spontaneous, long-duration action potentials to synaptically-triggered, short-duration action potentials.
Furthermore, at this precise developmental stage the neuronal network is characterised by "hyperexcitability”, which is related to the increased number of local circuit recurrent excitatory synapses and the lack of γ-amino-butyric acid A (GABAA)-mediated inhibitory function that appears much later. This “hyperexcitability” disappears with maturation when pairing of the pre- and postsynaptic partners occurs and synapses are formed generating population of postsynaptic potentials and population of spikes followed by developmental GABA switch. Glutamatergic neurotransmission is dominant at early stages of development and NMDA receptor-mediated synaptic currents are far more times longer than those in maturation, allowing more calcium to enter the neurons. The processes that are involved in increased calcium influx and the subsequent intracellular events seem to play a critical role in establishment of wiring of neural circuits and strengthening of synaptic connections during development (reviewed in Erecinska et al., 2004). Neurons that do not receive glutaminergic stimulation are undergoing developmental apoptosis.
During the neonatal period, the brain is subject to profound alterations in neuronal circuitry due to high levels of synaptogenesis and gliogenesis. For example, in neuroendocrine regions such as the preoptic area-anterior hypothalamus (POA-AH), the site of gonadotropin-releasing hormone (GnRH) system is developmentally regulated by glutamatergic neurons. The changes in the expression of the N-methyl-D-aspartate (NMDA) receptor subunits NR1 and NR2B system begin early in postnatal development, before the onset of puberty, thereby playing a role in establishing the appropriate environment for the subsequent maturation of GnRH neurons (Adams et al., 1999).
Biological compartments: Neural network formation and function happen in all brain regions but it appears to onset at different time points of development (reviewed in Erecinska et al., 2004). Glutamatergic neurotransmission in hippocampus is poorly developed at birth. Initially, NMDA receptors play important role but the vast majority of these premature glutamatergic synapses are “silent” possibly due to delayed development of hippocampal AMPA receptors. In contrast, in the cerebral cortex the maturation of excitatory glutamatergic neurotransmission happens much earlier. The “silent” synapses disappear by PND 7-8 in both brain regions mentioned above.
There is strong evidence suggesting that NMDA receptor subunit composition controls synaptogenesis and synapse stabilization (Gambrill and Barria, 2011). It is established fact that during early postnatal development in the rat hippocampus, synaptogenesis occurs in parallel with a developmental switch in the subunit composition of NMDA receptors from NR2B to NR2A. It is suggested that early expression of NR2A in organotypic hippocampal slices reduces the number of synapses and the volume and dynamics of spines. In contrast, overexpression of NR2B does not affect the normal number and growth of synapses. However, it does increase spine motility, adding and retracting spines at a higher rate. The C terminus of NR2B, and specifically its ability to bind CaMKII, is sufficient to allow proper synapse formation and maturation. Conversely, the C terminus of NR2A was sufficient to stop the development of synapse number and spine growth. These results indicate that the ratio of synaptic NR2B over NR2A controls spine motility and synaptogenesis, and suggest a structural role for the intracellular C terminus of NR2 in recruiting the signalling and scaffolding molecules necessary for proper synaptogenesis. Interestingly, it was found that genetic deletion of NR3A accelerates glutamatergic synaptic transmission, as measured by AMPAR-mediated postsynaptic currents recorded in hippocampal CA1. Consistent, the deletion of NR3A accelerates the expression of the glutamate receptor subunits NR1, NR2A, and GluR1 sugesting that glutamatergic synapse maturation is critically dependent upon activation of NMDA-type glutamate receptors (Henson et al., 2012).
General role in biology: The development of neuronal networks can be distinguished into two phases: an early ‘establishment’ phase of neuronal connections, where activity-dependent and independent mechanisms could operate, and a later ‘maintenance’ phase, which appears to be controlled by neuronal activity (Yuste and Sur, 1999). These neuronal networks facilitate information flow that is necessary to produce complex behaviors, including learning and memory (Mayford et al., 2012).

How it is measured or detected:
Methods that have been previously reviewed and approved by a recognized authority should be included in the Overview section above. All other methods, including those well established in the published literature, should be described here. Consider the following criteria when describing each method: 1. Is the assay fit for purpose? 2. Is the assay directly or indirectly (i.e. a surrogate) related to a key event relevant to the final adverse effect in question? 3. Is the assay repeatable? 4. Is the assay reproducible?
In vivo: The recording of brain activity by using electroencephalography (EEG), electrocorticography (ECoG) and local field potentials (LFP) assists towards the collection of signals generated by multiple neuronal cell networks. Advances in computer technology have allowed quantification of the EEG and expansion of quantitative EEG (qEEG) analysis providing a sensitive tool for time-course studies of different compounds acting on neuronal networks' function (Binienda et al., 2011). The number of excitatory or inhibitory synapses can be functionally studied at an electrophysiological level by examining the contribution of glutamatergic and GABAergic synaptic inputs. The number of them can be determined by variably clamping the membrane potential and recording excitatory and inhibitory postsynaptic currents (EPSCs or IPSCs) (Liu, 2004).
In vitro: Microelectrode array (MEA) recordings are also used to measure electrical activity in cultured neurons (Keefer et al., 2001, Gramowski et al., 2000; Gopal, 2003; Johnstone et al., 2010). MEAs can be applied in high throughput platforms to facilitate screening of numerous chemical compounds (McConnell et al., 2012). Using selective agonists and antagonists of different classes of receptors their response can be evaluated in a quantitative manner (Novellino et al., 2011; Hogberg et al., 2011).
Patch clamping technique can also be used to measure neuronal network activity.In some cases, if required, planar patch clamping technique can also be used to measure neuronal networks activity (e.g., Bosca et al., 2014).

Taxonomic applicability:
In vitro studies in brain slices applying electrophysiological techniques showed significant variability among species (immature rats, rabbits and kittens) related to synaptic latency, duration, amplitude and efficacy in spike initiation (reviewed in Erecinska et al., 2004).

References:
Adams MM, Flagg RA, Gore AC., Perinatal changes in hypothalamic N-methyl-D-aspartate receptors and their relationship to gonadotropin-releasing hormone neurons. Endocrinology. 1999 May;140(5):2288-96.
Binienda ZK, Beaudoin MA, Thorn BT, Ali SF. (2011) Analysis of electrical brain waves in neurotoxicology: γ-hydroxybutyrate. Curr Neuropharmacol. 9: 236-239.
Bosca, A., M. Martina, and C. Py (2014) Planar patch clamp for neuronal networks--considerations and future perspectives. Methods Mol Biol, 2014. 1183: p. 93-113.
Erecinska M, Cherian S, Silver IA. (2004) Energy metabolism in mammalian brain during development. Prog Neurobiol. 73: 397-445.
Gambrill AC, Barria A. NMDA receptor subunit composition controls synaptogenesis and synapse stabilization. Proc Natl Acad Sci U S A. 2011:108(14):5855-60.
Gopal K. (2003) Neurotoxic effects of mercury on auditory cortex networks growing on microelectrode arrays: a preliminary analysis. Neurotoxicol Teratol. 25: 69-76.
Gramowski A, Schiffmann D, Gross GW. (2000) Quantification of acute neurotoxic effects of trimethyltin using neuronal networks cultures on microelectrode arrays. Neurotoxicology 21: 331-342.
Henson MA, Larsen RS, Lawson SN, Pérez-Otaño I, Nakanishi N, Lipton SA, Philpot BD. (2012) Genetic deletion of NR3A accelerates glutamatergic synapse maturation. PLoS One. 7(8).
Hogberg HT, Sobanski T, Novellino A, Whelan M, Weiss DG, Bal-Price AK. (2011) Application of micro-electrode arrays (MEAs) as an emerging technology for developmental neurotoxicity: evaluation of domoic acid-induced effects in primary cultures of rat cortical neurons. Neurotoxicology 32: 158-168.
Johnstone AFM, Gross GW, Weiss D, Schroeder O, Shafer TJ. (2010) Use of microelectrode arrays for neurotoxicity testing in the 21st century Neurotoxicology 31: 331-350.
Keefer E, Norton S, Boyle N, Talesa V, Gross G. (2001) Acute toxicity screening of novel AChE inhibitors using neuronal networks on microelectrode arrays. Neurotoxicology 22: 3-12.
Liu G. (2004) Local structural balance and functional interaction of excitatory and inhibitory synapses in hippocampal dendrites. Nat Neurosci. 7: 373-379.
Mayford M, Siegelbaum SA, Kandel ER. (2012) Synapses and memory storage. Cold Spring Harb Perspect Biol. 4. pii: a005751.
McConnell ER, McClain MA, Ross J, LeFew WR, Shafer TJ. (2012) Evaluation of multi-well microelectrode arrays for neurotoxicity screening using a chemical training set. Neurotoxicology 33: 1048-1057.
Novellino A, Scelfo B, Palosaari T, Price A, Sobanski T, Shafer TJ, Johnstone AF, Gross GW, Gramowski A, Schroeder O, Jügelt K, Chiappalone M, Benfenati F, Martinoia S, Tedesco MT, Defranchi E, D'Angelo P, Whelan M. (2011) Development of micro-electrode array based tests for neurotoxicity: assessment of interlaboratory reproducibility with neuroactive chemicals. Front Neuroeng. 4: 4.
Yuste R, Peinado A, Katz LC. (1992) Neuronal domains in developing neocortex. Science 257: 665-669.